S-adenosyl-L-methionine biosynthesis in Staphylococcus aureus (strain MSSA476)

Class: Amino-acid biosynthesis

Sub-pathway: S-adenosyl-L-methionine from L-methionine
Step 1 of 1: S-adenosylmethionine synthase, gene metK (SAS1711), UniProt Q6G8E3, EC 2.5.1.6
  L-methionine + ATP + H2O = S-adenosyl-L-methionine + phosphate + diphosphate [RHEA:21080]
  Cofactors: Mg(2+), K(+)
  Location: Cytoplasm
  Evidence for the pathway: by sequence model
